# alpha,beta-dihydroxyethyl-TPP:formaldehyde glycolaldehydetransferase
KEGG reaction R06862

[Equation]
alpha,beta-Dihydroxyethyl-TPP + Formaldehyde <=> Thiamin diphosphate + Glycerone

[Compounds]
Formaldehyde (C00067, CH2O)
Thiamin diphosphate (C00068, C12H19N4O7P2S)
Glycerone (C00184, C3H6O3)
alpha,beta-Dihydroxyethyl-TPP (C13378, C14H23N4O9P2S)

[Substrate-product pairs]
Thiamin diphosphate / alpha,beta-Dihydroxyethyl-TPP (RC00027)
Formaldehyde / Glycerone (RC00130)

[Enzymes]
formaldehyde transketolase (EC 2.2.1.3)

[Comment]
TPP-dependent enzyme (see R01440),  following after R06861
